ARHGEF26: pathway-derived functional interactions
Reactome functional interaction network. Organism: Homo sapiens.

- ARHGEF26 acts on [catalysis] RAC1, RHOA, RHOB, RHOC.